A glycan

## Properties
* Mass: 721.7
* Composition: (FucNAc)1 (ManANAc3NAc)2

This glycan is (FucNAc)1 (ManANAc3NAc)2.
KEGG glycan G08818

## Cross-references
* CCSD
* GlyTouCan: G99874CV
* JCGGDB: JCGG-STR014280
